iAM_Pv461: Transport, cytosol
Organism: Plasmodium vivax Sal-1
1 reaction.
The model file names no subsystems; reactions are grouped by the subsystem or pathway that their identifiers have in BiGG, VMH, KEGG or MetaCyc, so a group may be only a fragment of its pathway.

1. AHCYS transport (AHCYSt_c)
   S-Adenosyl-L-homocysteine [chloroplast] ⇌ S-Adenosyl-L-homocysteine [cytosol]